Receptor Tyrosine Kinase (RTK) domains and activation process
Hippo Signaling Pathway as a Central Mediator of Receptors Tyrosine Kinases (RTKs) in Tumorigenesis. Taha Azad, et al. Cancers (Basel). 2020 Aug;12(8):2042. PMC7463967, Figure 3

Receptor Tyrosine Kinase (RTK) domains and activation process. This schematic representation depicts the dimerization process of RTKs following activation by their specific ligands. A series of self-phosphorylation and phosphorylation of proteins linked to the intracellular protein binding domain of RTKs initiates downstream signaling cascades.
